Intraperitoneal administration of zoledronate sensitizes tumor cells to VG9VD2 T-cell recognition
Intraperitoneal injection of in vitro expanded Vγ9Vδ2 T cells together with zoledronate for the treatment of malignant ascites due to gastric cancer. Ikuo Wada, et al. Cancer Med. 2014 Apr;3(2):362-375. PMC3987085, F1

(A) Intraperitoneal administration of zoledronate sensitizes tumor cells to Vγ9Vδ2 T-cell recognition. Isopentenyl pyrophosphate (IPP) is an intermediate metabolite in the mevalonate–cholesterol pathway, recognized by Vγ9Vδ2 T-cells. Zoledronate inhibits farnesyl pyrophosphate (FPP) synthase, thereby causing the accumulation of IPP and triphosphoric acid I-adenosine-50-yl ester 3-(3-methylbut-3-enyl) ester (ApppI) in the tumor cells. When Vγ9Vδ2 T-cells are injected into the peritoneal cavity, they can recognize IPP and respond to tumor cells. (B) The study scheme of weekly i.p. Vγ9Vδ2 T-cell injection. In the first series of injections, zoledronate (1 mg) was administered i.v. on day 0, followed by i.p. Vγ9Vδ2 T-cell injection on day 1. Zoledronate was i.p. injected via a catheter from the second to fourth injection.
